Sphingomyelin synthase
Class: enzyme

Members:
sphingomyelin synthase 1: SGMS1 (sphingomyelin synthase 1)
sphingomyelin synthase 2: SGMS2 (sphingomyelin synthase 2)
sterile alpha motif domain containing 8: SAMD8 (sterile alpha motif domain containing 8)